Type: synthetic organic

Targets:
- RAR-related orphan receptor-γ [RORC] (agonist, inverse agonist; pEC50 7.6; human; PMID 31638797)
- RAR-related orphan receptor-γ [RORC] (agonist, inverse agonist; pIC50 10.4; human)

Ligand: compound 32 [PMID: 31638797]